Reaction: UDPglucuronate + 4-Hydroxyestradiol <-> UDP + 4-Hydroxyestradiol O-glucuronide (SABIO-RK)
MetaNetX Reaction: MNXR133101

Homo sapiens: glucuronosyltransferase (EC 2.4.1.17), UGT2B7 (P16662). Source: Glucuronidation of catechol estrogens by expressed human UDP-glucuronosyltransferases (UGTs) 1A1, 1A3, and 2B7 (PMID 9848110).
  - UDPglucuronate + 4-Hydroxyestradiol => 4-Hydroxyestradiol O-glucuronide + UDP; tissue liver; recombinant; pH 7.4, 37 °C; Vmax 1.767e-09 mol s^-1 g^-1, concentration(UDPglucuronate) 0.002 M, Km(4-Hydroxyestradiol) 7e-06 M, concentration(4-Hydroxyestradiol) 5e-08 to 0.0002 M
  - 4-Hydroxyestradiol + UDPglucuronate => 4-Hydroxyestradiol O-glucuronide + UDP; tissue liver; recombinant; pH 7.4, 37 °C; Vmax 1.3e-09 mol s^-1 g^-1, concentration(4-Hydroxyestradiol) 5e-08 to 0.0002 M, Km(4-Hydroxyestradiol) 1.3e-05 M, concentration(UDPglucuronate) 0.002 M
  - 4-Hydroxyestradiol + UDPglucuronate => 4-Hydroxyestradiol O-glucuronide + UDP; tissue liver; inhibited by Flunitrazepam; rate law Competitive inhibition; recombinant; pH 7.4, 37 °C; concentration(Flunitrazepam) 0 to 0.0002 M, concentration(4-Hydroxyestradiol) 1.25e-05 to 0.0002 M, Ki(Flunitrazepam) 6.1e-05 M
Homo sapiens: glucuronosyltransferase (EC 2.4.1.17), UGT1A1 (P22309). Source: Glucuronidation of catechol estrogens by expressed human UDP-glucuronosyltransferases (UGTs) 1A1, 1A3, and 2B7 (PMID 9848110).
  - 4-Hydroxyestradiol + UDPglucuronate => UDP + 4-Hydroxyestradiol O-glucuronide; tissue liver; recombinant; pH 7.4, 37 °C; Vmax 5.167e-10 mol s^-1 g^-1, concentration(4-Hydroxyestradiol) 5e-08 to 0.0002 M, concentration(UDPglucuronate) 0.002 M, Km(4-Hydroxyestradiol) 5e-06 M
  - UDPglucuronate + 4-Hydroxyestradiol => 4-Hydroxyestradiol O-glucuronide + UDP; tissue liver; recombinant; pH 7.4, 37 °C; concentration(4-Hydroxyestradiol) 5e-08 to 0.0002 M, Vmax 4.5e-10 mol s^-1 g^-1, concentration(UDPglucuronate) 0.002 M, Km(4-Hydroxyestradiol) 7e-06 M
Homo sapiens: glucuronosyltransferase (EC 2.4.1.17), UGT1A3 (P35503). Source: Glucuronidation of catechol estrogens by expressed human UDP-glucuronosyltransferases (UGTs) 1A1, 1A3, and 2B7 (PMID 9848110).
  - 4-Hydroxyestradiol + UDPglucuronate => 4-Hydroxyestradiol O-glucuronide + UDP; tissue liver; recombinant; pH 7.4, 37 °C; concentration(UDPglucuronate) 0.002 M, Vmax 8.167e-10 mol s^-1 g^-1, Km(4-Hydroxyestradiol) 3.8e-05 M, concentration(4-Hydroxyestradiol) 5e-08 to 0.0002 M
  - UDPglucuronate + 4-Hydroxyestradiol => UDP + 4-Hydroxyestradiol O-glucuronide; tissue liver; recombinant; pH 7.4, 37 °C; Vmax 6.5e-10 mol s^-1 g^-1, concentration(UDPglucuronate) 0.002 M, concentration(4-Hydroxyestradiol) 5e-08 to 0.0002 M, Km(4-Hydroxyestradiol) 3.8e-05 M